# thymidylate synthase
KEGG ortholog K00560
Symbol: thyA, TYMS
EC: 2.1.1.45

[Reactions catalysed]
* dUMP + 5,10-Methylenetetrahydrofolate <=> Dihydrofolate + dTMP (R02101)

[Pathways]
* Pyrimidine metabolism (map00240)
* One carbon pool by folate (map00670)
* Metabolic pathways (map01100)
* Nucleotide metabolism (map01232)
* Antifolate resistance (map01523)
* Folate transport and metabolism (map04981)

[Modules]
* Pyrimidine deoxyribonucleotide biosynthesis, UDP => dTTP (M00938)

[Diseases]
* Dyskeratosis congenita (H00507)

[Functional classification]
* Enzymes > 2. Transferases > 2.1  Transferring one-carbon groups > 2.1.1  Methyltransferases > 2.1.1.45  thymidylate synthase

[Genes in model organisms]
* Homo sapiens (human): TYMS
* Mus musculus (house mouse): Tyms
* Drosophila melanogaster (fruit fly): Ts
* Saccharomyces cerevisiae (budding yeast): CDC21
* Escherichia coli K-12 MG1655: thyA
* Bacillus subtilis subsp. subtilis 168: thyA
* Rattus norvegicus (rat): Tyms
* Danio rerio (zebrafish): tyms
* Schizosaccharomyces pombe (fission yeast): hal3
* Mycobacterium tuberculosis H37Rv: thyA
* Pseudomonas aeruginosa PAO1: thyA

[Cross-references]
* COG: COG0207
* GO: 0004799

[References]
* Hisatomi H et al. Differential alternative splicing expressions of thymidylate synthase isoforms. Cancer Lett 193:127-31 (2003) doi:10.1016/S0304-3835(03)00005-3
